SynGO synapse annotation of Rims1
Organism: Mus musculus
Type: Gene Ontology causal activity model
Rationale: In cultured RIM1/RIM2 double knockout neurons, there is an about 40% reduction in the number of docked vesicles, as measured by electron microscopy in glutaraldehyde fixed cultures.. Experimental description: We cultured neurons from newborn conditional double KO mice and infected these neurons with lentiviruses expressing EGFP-tagged active or inactive cre-recombinases.

Annotated activities:
1. activity of Rims1 [PMID 21241895]
   part of: obsolete synaptic vesicle docking (occurs in hippocampal formation) [PMID 21241895]

Gene products: Rims1